6-hydroxy-7,10-diketo-pre-bikaverin (cpd32018) in ModelSEED biochemistry

formula C18H8O8, charge -2, mass 352.256; SMILES Cc1cc([O-])cc2oc3c(O)c4c(c(O)c3c(=O)c12)C(=O)[CH-]C(=O)C4=O; InChIKey NWGASCGJRZDABK-UHFFFAOYSA-M

Synonyms: 6-hydroxy-norbikaverin; nor-norbikaverin

MetaCyc CPD-18211

Formed in:
- NADPH + O2 + H+ + 7,10-diketo-pre-bikaverin => H2O + NADP + 6-hydroxy-7,10-diketo-pre-bikaverin (rxn45670)
Consumed in:
- S-Adenosyl-L-methionine + 6-hydroxy-7,10-diketo-pre-bikaverin <=> S-Adenosyl-homocysteine + 6-hydroxy-7,10-diketo-3-O-methyl-pre-bikaverin (rxn41488)